Nitrogen metabolism in Synechocystis sp. PCC 6803
Subsystem of iJN678, a genome-scale metabolic model of Synechocystis sp. PCC 6803. It holds 12 reactions and 12 genes.

- ATP + CO2 + Ammonium → ADP + Carbamoyl phosphate + 2 H+ in the cytosol. Carbamate kinase (EC 2.7.2.2), encoded by arcC.
- CO2 + 5,10-Methylenetetrahydrofolate + NADH + Ammonium → Glycine + NAD+ + 5,6,7,8-Tetrahydrofolate in the cytosol. Glycine cleavage system, cytosol (EC 1.4.4.2, 1.8.1.4, 2.1.2.10), encoded by gcvT.
- 2 Reduced ferredoxin + 2 H+ + Nitrate → 2 Oxidized ferredoxin + H2O + Nitrite in the cytosol. Ferredoxin-nitrate reductase (EC 1.7.7.2), encoded by narB.
- 6 Reduced ferredoxin + 8 H+ + Nitrite → 6 Oxidized ferredoxin + 2 H2O + Ammonium in the cytosol. Ferredoxin-Nitrite Reductase (EC 1.7.7.1), encoded by nirA.
- Cyanate + 3 H+ + Bicarbonate → 2 CO2 + Ammonium in the cytosol. Cyanate aminohydrolase (EC 4.2.1.104), encoded by cynS.
- L-Asparagine + H2O → L-Aspartate + Ammonium in the cytosol. L-asparaginase (EC 3.5.1.38, 3.5.5.4, 3.5.1.1), encoded by sll0422.
- L-Aspartate + ATP + L-Glutamine + H2O → AMP + L-Asparagine + L-Glutamate + H+ + Diphosphate in the cytosol. Asparagine synthase (glutamine-hydrolysing) (EC 6.3.5.4), no gene assigned.
- L-Glutamate + H2O + NADP+ ⇌ 2-Oxoglutarate + H+ + NADPH + Ammonium in the cytosol. Glutamate dehydrogenase (NADP) (EC 1.4.1.13, 1.4.1.3, 1.4.1.4), encoded by gdhA.
- 2-Oxoglutarate + L-Glutamine + H+ + NADH → 2 L-Glutamate + NAD+ in the cytosol. Glutamate synthase  NADH2 (EC 1.4.1.14), encoded by gltB and gltD.
- ATP + L-Glutamate + Ammonium → ADP + L-Glutamine + H+ + Phosphate in the cytosol. Glutamine synthetase (EC 6.3.1.2), encoded by glnN or glnA.
- L-Glutamine + H2O → L-Glutamate + Ammonium in the cytosol. Glutaminase (EC 6.3.5.2, 4.3.3.6, 6.3.5.5, 1.4.7.1, 6.3.5.4, 3.5.1.2, 6.3.4.2, 1.4.1.13, 3.5.1.38), encoded by slr2079.
- 2-Oxoglutarate + 2 Reduced ferredoxin + L-Glutamine + 2 H+ → 2 Oxidized ferredoxin + 2 L-Glutamate in the cytosol. L-glutamate ferredoxin oxidoreductase (EC 1.4.7.1), encoded by gltB.